Streptomycin
Rattus norvegicus, Comparative Toxicogenomics Database, MeSH D013307

Effects on cell and tissue processes:
- Calcium inhibits the reaction [Streptomycin inhibits the reaction [p-Methoxy-N-methylphenethylamine results in increased histamine secretion mediated by immunoglobulin]], in Mast Cells (PMID 1375658)
- Streptomycin inhibits the reaction [p-Methoxy-N-methylphenethylamine results in increased histamine secretion mediated by immunoglobulin], in Mast Cells (PMID 1375658)
